Reaction catalysed:
- methylazoxymethanol + UDP-alpha-D-glucose = cycasin + UDP + H(+)
Rhea reactions: methylazoxymethanol + UDP-alpha-D-glucose = cycasin + UDP + H(+) (RHEA:20205)

This is EC 2.4.1.171, methyl-ONN-azoxymethanol beta-D-glucosyltransferase.
Other names: cycasin synthase
Class: Transferases (EC 2.-.-.-) > Glycosyltransferases (EC 2.4.-.-) > Hexosyltransferases (EC 2.4.1.-)
Comments:
- Brings about the biosynthesis of the toxic substance cycasin in the leaves of Japanese cycad, Cycas revoluta.
